HDAC5-MEF2D complex
Homo sapiens, CORUM

MEF2 transcription factors control muscle-specific and growth factor-inducible genes. Hypertrophic growth of cardiomyocytes in response to phenylephrine and serum is accompanied by activation of MEF2 through a posttranslational mechanism mediated by calcium, calmodulin-dependent protein kinase (CaMK), and mitogen-activated protein kinase (MAPK) signaling. CaMK stimulates MEF2 activity by dissociating class II histone deacetylases (HDACs) from the DNA-binding domain. MEF2 interacts with histone deacetylases (HDACs) 4 and 5, resulting in repression of the transcriptional activity of MEF2 (PMID: 10737771).

Functions: histone deacetylase activity; transcription factor binding; histone deacetylase binding
Disease: The HDAC-MEF-2 axis has been implicated in various cancers. Increased expression of class IIa HDACs has been correlated with suppression of MEF-2 transcriptional activity and poor prognosis of estrogen receptor-positive (ER+) breast tumors as well as increased proliferation of mammary epithelial cells (PMID: 10737771).
Drugs: The HDAC inhibitors and FDA approved anticancer drugs Vorinostat and Romidepsin are used for cutaneous T-cell lymphomas, Belinostat for relapsed or refractory peripheral T-cell lymphoma, and Panobinostat for multiple myeloma. Belinostat is a pan-HDAC inhibitor and was found to induce apoptosis by TGF-beta signaling-dependent down-regulation of survivin. Panobinostat is a hydroxamic acid derivative and also a pan-HDAC inhibitor. Romidepsin, a depsipeptide, is a selective inhibitor of class I HDACs, specifically HDAC1 and 2 (PMID: 31105874).
Cell line: HEK293T cells
Purification: coimmunoprecipitation; western blot; flag tag
Reference: PMID 10737771

Subunits (2):
- HDAC5 (histone deacetylase 5): Histone deacetylase 5
- MEF2D (myocyte enhancer factor 2D): Myocyte-specific enhancer factor 2D
